Enzyme: Deleted entry
EC 2.6.1.68
Class: Transferases > Transferring nitrogenous groups > Transaminases

Comment
- Deleted entry: ornithine(lysine) transaminase. Now classified as EC 2.6.1.13, ornithine aminotransferase and EC 2.6.1.36, L-lysine 6-transaminase

History
- EC 2.6.1.68 created 1989, deleted 2016
